Organism: Deinococcus deserti VCD115
Source: RegPrecise 3
Regulator type: RNA regulatory element
Size: 1 genes in 1 operons
Method: comparative genomics reconstruction; positions are relative to the first gene's start codon

Regulated operons:
- glyS. Element: GGCAGGCGTTGATCC... at -257 (score 46.9). Genes: glyS (Deide_17500): Glycyl-tRNA synthetase (EC 6.1.1.14).

Regulon: T-box(Gly) regulon
Biological process: Amino acid metabolism
Effector: Gly-tRNA
Regulator family: RF00230
Regulog: T-box(Gly) - Deinococcus-Thermus
